Text mining of the figure suggests these Homo sapiens genes: CD36, GPAT2, GPAT3, GPAT4, TG, MAG, CAT, TRPM2, SNAR-E, TRPM5, TRPM4, SNAP25, TRPC1, STIM1, GPR119, TRPC3, ORAI1

Caption: Receptor and metabolic pathways determining FASIS. (A) Receptor component of stimulation is emphasized. (B) Metabolic component is emphasized. When present in islets capillaries, for example, in incoming chylomicrons, FAs are cleaved by lipoprotein lipase (ATGL being the most specific β-cell isoform) and may either (A) act via receptor pathways to stimulate the GPR40 metabotropic receptor (), in parallel with the second product of the cleavage, MAG, which signals via GPR119. Alternatively, (B) the metabolic pathway begins by FA import into the cell by the CD36 transporter and by ACSL conversion to acyl-CoAs. As for (A), the activation of both receptors leads to CaV-mediated action potential spikes and concomitant pulsatile insulin secretion. GPR40 acts via the Gαq/11, thus activating PLC, which leads to IP3 and DAG release (for DAG downstream pathway, see @). IP3 activates additional Ca2+ efflux from the ER via the IP3R, which is initiated either by the preceding CaV opening () or by PLC-TRPC-induced Ca2+ efflux from the ER (). The most prominent pathway downstream of DAG involves the PKC-mediated phosphorylation of TRPM4 and TRPM5 to activate them. As a result, together with TRPM2, activated by Ca2+ and H2O2, these channels strengthen the necessary shift to −50 mV depolarization at the 100% closed KATP ensemble. The KATP closure is ensured by the metabolic component of FASIS (B). The two components are mutually interrelated since the canonical GPR119 signaling and the biased GPR40 signaling leads to the cAMP-mediated activation of the PKA and EPAC2 pathways (, , ). PKA phosphorylates the CaVβ2 subunit to activate it, phosphorylates KATP (see legend of ) and inhibits Kv channels, which prolongs the already more intensive Ca2+ influx (). Snapin, which allows IGV docking to the plasma membrane, is also PKA-phosphorylated, enabling initiation of the snapin SNARE complex with a lipid-anchored protein, the SNAP-25 (). The EPAC2 pathway is based on its guanine nucleotide exchange activity. This induces further TRPM2 activation (), regulates KATP () plus priming of the interaction of Rim2a with Munc13-1, required for the syntaxin 1 interaction of IGV [which activates IGV exocytosis ()] and, finally, the activation of RyR- mediated Ca2+ efflux from the ER (). FAs imported by CD36 are converted to acyl-CoAs by AcylCoA-synthetase (ACSL), whereas CAT1 converts acyl-CoAs to acyl-carnitines (). The carnitine carrier (SLC25A20) imports acylcarnitines into the matrix, exchanging them for carnitine. The matrix CAT2 converts acyl carnitines to acyl-CoAs, which is followed by FA β-oxidation (see also ). As described in the section, all the benefits of activation also occur for mitochondrial metabolism, that is, activations upon GSIS and its receptor-mediated amplification (cf. ). Also, similar redox signaling due to the increased superoxide formation upon FA β-oxidation occurs during the metabolic branch of FASIS, as with BCKA-stimulated insulin secretion (cf. ). Elevated ATP from OXPHOS fortified by FA β-oxidation and elevated cytosolic H2O2 due to the increased H2O2-release from the matrix close the KATP channel (possibly also TRPM2), as they do upon GSIS. Overactivation of GPR40: pathways (A, B) are also interconnected because of the intramitochondrial redox signaling [elevated matrix superoxide/H2O2 due to FA β-oxidation () directly activates mitochondrial phospholipase iPLA2γ/PNPLA8 (, , )]. The phospholipase iPLA2γ cleaves both saturated and unsaturated FAs from the phospholipids of mitochondrial membranes. The cleaved free FAs diffuse up to the plasma membrane, where they activate GPR40 (). FASIS in iPLA2γ-knockout mice or its isolated islets yields ∼30% insulin in the first fast phase of insulin secretion compared with wt mice (Holendová et al., unpublished data). This supports the existence of such an acute mechanism in vivo. Overactivation of GPR119: FASIS in the presence of high [glucose] (which by itself would stimulate GSIS) also involves the so-called glycerol/FA cycle combining simultaneous lipogenesis and lipolysis, as suggested by Prentki et al. (). Enzymes involved in this cycle are described in the legend of . An important intermediate of the glycerol/FA cycle is 1,2-DAG, which initiates PKC signaling (and TRPM4,5 activation) and activates Munc13-1 to facilitate IGV exocytosis. Moreover, created MAGs (* indicates its diffusion toward GPR119) can diffuse to the plasma membrane and overactivate the GPR119 receptor there. ABDH6, alpha/beta-hydrolase domain containing 6, monoacylglycerol lipase; CaMKII, Ca2+/calmodulin-dependent protein kinase II; FASIS, fatty acid-stimulated insulin secretion; IP3, inositol-1,4,5-triphosphate; IP3R, inositol-1,4,5-triphosphate receptor; iPLA2γ, Ca2+-independent phospholipase A2 isoform γ; Orai1, calcium release-activated calcium modulator 1; PLC, phospholipase C; Rap2, Ras-related protein 2; RC, respiratory chain; SNAP-25, synaptosomal nerve-associated protein 25; SNARE, soluble N-ethylmaleimide-sensitive factor (NSF) attachment protein receptor; tmAC, transmembrane adenylyl cyclase; TRPC, transient receptor potential canonical.
Paper: Contribution of Mitochondria to Insulin Secretion by Various Secretagogues. Petr Ježek, et al. Antioxid Redox Signal.  May 2022;36(13-15):920-952. PMC9125579, F10
Pathway figure: Contribution of Mitochondria to Insulin Secretion by Various Secretagogues
